Thyroid hormone synthesis pathway and network of TRH‐TSH‐TH signaling in Hu sheep
The epigenetic mechanisms of adaption to the hot and humid climate in Hu sheep (Ovis aries). Hangxing Ren, et al. Physiol Rep. 2024 Dec;12(24). PMC11671241, F5

Thyroid hormone synthesis pathway and network of TRH‐TSH‐TH signaling in Hu sheep. The Hu sheep's differentially methylated genes (red fonts) between two stages were overrepresented in Thyroid hormone synthesis pathway (hsa04918) in KEGG database, which contains the network of TRH‐TSH‐TH signaling (nt06322) (purple lines)

Text mining of the figure suggests these Homo sapiens genes: TH, TTF2, TSHR, PAX8, ALB, TTR, TG, TPO, GSR
